Pathway: heme O biosynthesis
Organism: Burkholderia orbicola (strain MC0-3)

Class: Porphyrin-containing compound metabolism

Sub-pathway: heme O from protoheme
Step 1 of 1: Protoheme IX farnesyltransferase, gene ctaB (Bcenmc03_2848), UniProt B1JZ41, EC 2.5.1.141
  heme b + (2E,6E)-farnesyl diphosphate + H2O = Fe(II)-heme o + diphosphate [RHEA:28070]
  Location: Cell inner membrane; Multi-pass membrane protein
  Evidence for the pathway: by sequence model
